EC 2.1.1.277: anthranilate O-methyltransferase

Reaction catalysed:
- anthranilate + S-adenosyl-L-methionine = O-methyl anthranilate + S-adenosyl-L-homocysteine
Comments:
- In the plant maize (Zea mays), the isoforms AAMT1 and AAMT2 are specific for anthranilate while AAMT3 also has the activity of EC 2.1.1.273.
Class: Transferases (EC 2.-.-.-) > Transferring one-carbon groups (EC 2.1.-.-) > Methyltransferases (EC 2.1.1.-)
Rhea reactions: anthranilate + S-adenosyl-L-methionine = O-methyl anthranilate + S-adenosyl-L-homocysteine (RHEA:36103)

Swiss-Prot proteins (3 in 1 organisms):
- Zea mays (Maize): AAMT1 (D9J0Z7), AAMT2 (B6SU46), AAMT3 (D9J100)
